MNXR202476: reaction in the MetaNetX namespace

Reaction: fumarate (MNXM737340) + N-acetyl-L-cysteine (MNXM98606) = N-acetyl-S-(2-succino)-L-cysteine (MNXM747757)
Mass and charge balanced.
Compounds:
- fumarate (MNXM737340; chebi:29806), C4H2O4, charge -2, SMILES O=C([O-])/C=C/C(=O)[O-]
- N-acetyl-L-cysteine (MNXM98606; chebi:78236), C5H8NO3S, charge -1, SMILES CC(=O)N[C@@H](CS)C(=O)[O-]
- N-acetyl-S-(2-succino)-L-cysteine (MNXM747757; chebi:144658), C9H10NO7S, charge -3, SMILES CC(=O)N[C@@H](CSC(CC(=O)[O-])C(=O)[O-])C(=O)[O-]

The same reaction in each source database:
- Rhea 76543: N-acetyl-S-(2-succino)-L-cysteine = N-acetyl-L-cysteine + fumarate
